Model Exported from COBRA Toolbox (BioModels BIOMD0000001089): Exchange and demand reactions
Organism: an unnamed organism
31 reactions.

Boundary reactions, extracellular space, both ways: L-Alanine; D-Alanine; L-Arginine; L-Aspartate; L-Cysteine; L-Glutamate; Glycine; L-Histidine; Ornithine; L-Phenylalanine; L-Proline; L-Serine; L-Threonine; L-Tryptophan; L-Tyrosine; L-Asparagine; L-Lactate; LACT; Citrate; Acetate; Ethanol; D-Lactate.
Boundary reactions, cytosol, leaves the system: D-Mannitol; BDOH; DTYL; ACTN; 4MOP; 3MOP; 3-Methyl-2-oxobutanoate; BIOMASS_LM.
Boundary reactions, cytosol, both ways: ACP.